Organism: Arabidopsis thaliana
Source: PlantGSEA

Genes (127):
- ACO1 (aconitase 1)
- ACR7 (ACT domain repeat 7)
- ADH1 (alcohol dehydrogenase 1)
- APT5 (adenine phosphoribosyltransferase 5)
- ARL (ARGOS-like protein)
- ASP2 (aspartate aminotransferase 2)
- AT1G03610 (plant/protein (DUF789))
- AT1G10990 (uncharacterized protein)
- AT1G15670 (Galactose oxidase/kelch repeat superfamily protein)
- AT1G16840 (uncharacterized protein)
- AT1G17830 (hypothetical protein (DUF789))
- AT1G19330 (histone deacetylase complex subunit)
- AT1G19530 (DNA polymerase epsilon catalytic subunit A)
- AT1G20270 (2-oxoglutarate (2OG) and Fe(II)-dependent oxygenase superfamily protein)
- AT1G23850 (uncharacterized protein)
- AT1G26730 (EXS (ERD1/XPR1/SYG1) family protein)
- AT1G28760 (guanosine-3',5'-bis (diphosphate) 3'-pyrophosphohydrolase, putative (DUF2215))
- AT1G33055 (uncharacterized protein)
- AT1G71980 (Protease-associated (PA) RING/U-box zinc finger family protein)
- AT1G72940 (Toll-Interleukin-Resistance (TIR) domain-containing protein)
- AT1G74940 (cyclin-dependent kinase, putative (DUF581))
- AT1G77170 (Tetratricopeptide repeat (TPR)-like superfamily protein)
- AT2G02620 (Cysteine/Histidine-rich C1 domain family protein)
- AT2G04480 (uncharacterized protein)
- AT2G17850 (Rhodanese/Cell cycle control phosphatase superfamily protein)
- AT2G18670 (RING/U-box superfamily protein)
- AT2G31390 (pfkB-like carbohydrate kinase family protein)
- AT2G34400 (Pentatricopeptide repeat (PPR-like) superfamily protein)
- AT2G39870 (uncharacterized protein)
- AT2G47560 (RING/U-box superfamily protein)
- AT2G47720 (uncharacterized protein)
- AT2G47950 (myelin transcription factor-like protein)
- AT3G02555 (uncharacterized protein)
- AT3G03020 (uncharacterized protein)
- AT3G03270 (Adenine nucleotide alpha hydrolases-like superfamily protein)
- AT3G07310 (phosphoserine aminotransferase, putative (DUF760))
- AT3G10040 (sequence-specific DNA binding transcription factor)
- AT3G10910 (RING/U-box superfamily protein)
- AT3G11580 (AP2/B3-like transcriptional factor family protein)
- AT3G11930 (Adenine nucleotide alpha hydrolases-like superfamily protein)
- AT3G12150 (alpha/beta hydrolase family protein)
- AT3G19680 (hypothetical protein (DUF1005))
- AT3G23170 (uncharacterized protein)
- AT3G25410 (Sodium Bile acid symporter family)
- AT3G27220 (Galactose oxidase/kelch repeat superfamily protein)
- AT3G27770 (plant/protein)
- AT3G28480 (Oxoglutarate/iron-dependent oxygenase)
- AT3G60520 (zinc ion-binding protein)
- AT4G01330 (Protein kinase superfamily protein)
- AT4G10270 (Wound-responsive family protein)
- AT4G14980 (Cysteine/Histidine-rich C1 domain family protein)
- AT4G17260 (Lactate/malate dehydrogenase family protein)
- AT4G17670 (senescence-associated family protein (DUF581))
- AT4G18280 (glycine-rich cell wall protein-like protein)
- AT4G19980 (uncharacterized protein)
- AT4G24110 (NADP-specific glutamate dehydrogenase)
- AT4G26490 (Late embryogenesis abundant (LEA) hydroxyproline-rich glycoprotein family)
- AT4G27450 (aluminum induced protein with YGL and LRDR motifs)
- AT4G30380 (Barwin-related endoglucanase)
- AT4G31020 (alpha/beta-Hydrolases superfamily protein)
- AT4G33070 (Thiamine pyrophosphate dependent pyruvate decarboxylase family protein)
- AT4G33560 (Wound-responsive family protein)
- AT4G34950 (Major facilitator superfamily protein)
- AT4G37240 (HTH-type transcriptional regulator)
- AT4G37710 (VQ motif-containing protein)
- AT4G40070 (RING/U-box superfamily protein)
- AT5G02580 (argininosuccinate lyase)
- AT5G05790 (Duplicated homeodomain-like superfamily protein)
- AT5G07580 (ethylene-responsive transcription factor)
- AT5G09620 (Octicosapeptide/Phox/Bem1p family protein)
- AT5G10040 (uncharacterized protein)
- AT5G11090 (serine-rich protein-like protein)
- AT5G15120 (2-aminoethanethiol dioxygenase, putative (DUF1637))
- AT5G19120 (Eukaryotic aspartyl protease family protein)
- AT5G26200 (Mitochondrial substrate carrier family protein)
- AT5G39890 (2-aminoethanethiol dioxygenase, putative (DUF1637))
- AT5G42200 (RING/U-box superfamily protein)
- AT5G44260 (Zinc finger C-x8-C-x5-C-x3-H type family protein)
- AT5G44730 (Haloacid dehalogenase-like hydrolase (HAD) superfamily protein)
- AT5G47060 (hypothetical protein (DUF581))
- AT5G49120 (DUF581 family protein, putative (DUF581))
- AT5G51190 (Integrase-type DNA-binding superfamily protein)
- AT5G66985 (uncharacterized protein)
- ATTPPA (Haloacid dehalogenase-like hydrolase (HAD) superfamily protein)
- BPS2 (BPS1-like protein)
- C/VIF1 (cell wall / vacuolar inhibitor of fructosidase 1)
- CIPK25 (CBL-interacting protein kinase 25)
- CML38 (calmodulin-like 38)
- CP5 (Polyketide cyclase/dehydrase and lipid transport superfamily protein)
- CYP707A3 (cytochrome P450, family 707, subfamily A, polypeptide 3)
- CYP94C1 (cytochrome P450, family 94, subfamily C, polypeptide 1)
- ERF71 (Integrase-type DNA-binding superfamily protein)
- ERF73 (Integrase-type DNA-binding superfamily protein)
- ERO2 (endoplasmic reticulum oxidoreductins 2)
- ETR2 (Signal transduction histidine kinase, hybrid-type, ethylene sensor)
- FBS1 (F-box family protein)
- FHL (far-red-elongated hypocotyl1-like protein)
- FTM1 (Plant stearoyl-acyl-carrier-protein desaturase family protein)
- GAE1 (UDP-D-glucuronate 4-epimerase 1)
- GAUT15 (galacturonosyltransferase 15)
- GLB3 (hemoglobin 3)
- JAZ3 (jasmonate-zim-domain protein 3)
- JAZ8 (jasmonate-zim-domain protein 8)
- LBD40 (LOB domain-containing protein 40)
- LBD41 (LOB domain-containing protein 41)
- MEE14 (maternal effect embryo arrest 14)
- MYB305 (myb domain protein 305)
- NIP2;1 (NOD26-like intrinsic protein 2;1)
- OST1 (Protein kinase superfamily protein)
- OZF2 (Zinc finger C-x8-C-x5-C-x3-H type family protein)
- PDC2 (pyruvate decarboxylase-2)
- PFK3 (phosphofructokinase 3)
- PFK6 (phosphofructokinase 6)
- PHI-1 (Phosphate-responsive 1 family protein)
- PME1 (pectin methylesterase 1)
- PUT4 (Amino acid permease family protein)
- PUX1 (plant UBX domain-containing protein 1)
- RBOHD (respiratory burst oxidase homologue D)
- SBH2 (sphingoid base hydroxylase 2)
- SRO5 (uncharacterized protein)
- SUS1 (sucrose synthase 1)
- SUS4 (sucrose synthase 4)
- TET2 (tetraspanin2)
- UKL3 (uridine kinase-like 3)
- WOX14 (WUSCHEL related homeobox 14)
- WRKY21 (WRKY DNA-binding protein 21)
- ZIF1 (zinc induced facilitator 1)

Set: DONGEN_OXGEN_2H_UP
Upregulated significantly within 2 hours under 1, 4 or 8% oxygen respectively as compared to 21% oxgen (p<0.05). (File 2 PubmedID:18660497)
Collection: Literature
